MNXR103018: Phospholipase A2 (18:1(11Z)/18:3(5Z,12Z,15Z))

Reaction: Pinolenic acid (18:3(5Z,9Z,12Z)) (MNXM145797) + 1-Acyl-sn-glycero-3-phosphoethanolamine (18:1(11Z)) (MNXM145879) = Phosphatidylethanolamine (18:1(11Z)/18:3(5Z,9Z,12Z)) (MNXM145917) + H2O (WATER)
Not balanced or not checked.
Compounds:
- Pinolenic acid (18:3(5Z,9Z,12Z)) (MNXM145797; biggM:pa)
- 1-Acyl-sn-glycero-3-phosphoethanolamine (18:1(11Z)) (MNXM145879; biggM:1agpe18111Z)
- Phosphatidylethanolamine (18:1(11Z)/18:3(5Z,9Z,12Z)) (MNXM145917; biggM:pe18111Z1835Z9Z12Z)
- H2O (WATER; mnx:WATER), H2O, charge 0, SMILES [H]O[H]

The same reaction in each source database:
- BiGG PLPSA218111Z1835Z9Z12Z (Phospholipase A2 (18:1(11Z)/18:3(5Z,12Z,15Z))): H+ + 1-Acyl-sn-glycero-3-phosphoethanolamine (18:1(11Z)) + Pinolenic acid (18:3(5Z,9Z,12Z)) = H2O H2O + Phosphatidylethanolamine (18:1(11Z)/18:3(5Z,9Z,12Z))
- ModelSEED rxn35189 (phospholipase A2 (18:1(11Z)/18:3(5Z,12Z,15Z)); R_PLPSA218111Z1835Z9Z12Z): H2O + phosphatidylethanolamine (18:1(11Z)/18:3(5Z,9Z,12Z)) = H+ + 1-Acyl-sn-glycero-3-phosphoethanolamine (18:1(11Z)) + pinolenic acid (18:3(5Z,9Z,12Z))
